Reaction: reduced [NADPH--hemoprotein reductase] (MNXM1090405) + 7beta-hydroxytaxusin (MNXM5583) + O2 (MNXM735438) = oxidized [NADPH--hemoprotein reductase] (MNXM1090406) + 2alpha,7beta-dihydroxytaxusin (MNXM97387) + H2O (WATER)
Not balanced or not checked.
Compounds:
- reduced [NADPH--hemoprotein reductase] (MNXM1090405; rheaG:11964)
- 7beta-hydroxytaxusin (MNXM5583; chebi:63665), C28H40O9, charge 0, SMILES C=C1[C@@H](OC(C)=O)C[C@H](O)[C@]2(C)[C@@H]1C[C@@H]1C[C@H](OC(C)=O)C(C)=C([C@@H](OC(C)=O)[C@@H]2OC(C)=O)C1(C)C
- O2 (MNXM735438; chebi:15379), O2, charge 0, SMILES O=O
- oxidized [NADPH--hemoprotein reductase] (MNXM1090406; rheaG:11965)
- 2alpha,7beta-dihydroxytaxusin (MNXM97387; chebi:190506), C28H40O10, charge 0, SMILES C=C1[C@@H](OC(C)=O)C[C@H](O)[C@@]2(C)[C@@H](OC(C)=O)[C@H](OC(C)=O)C3=C(C)[C@@H](OC(C)=O)C[C@@H]([C@@H](O)[C@H]12)C3(C)C
- H2O (WATER; mnx:WATER), H2O, charge 0, SMILES [H]O[H]

The same reaction in each source database:
- Rhea: 7beta-hydroxytaxusin + reduced [NADPH--hemoprotein reductase] + O2 = 2alpha,7beta-dihydroxytaxusin + oxidized [NADPH--hemoprotein reductase] + H2O + H(+)

Names: taxoid 2alpha-hydroxylase
EC numbers: 1.14.14.183 (taxoid 2alpha-hydroxylase)
Source identifiers: Rhea 71407
MetaNetX MNXR201574
